Ethisterone
Danio rerio, Comparative Toxicogenomics Database, MeSH D005003

Ethisterone results in increased expression of protein:
- cyp19a1b (PMID 27245768)
